# KCNJ13
Organism: Homo sapiens
Protein name: Inward rectifier potassium channel 13

Ligands in cell-cell communication lists:
CE(18:1(11Z)): listed by MetaLinksDB; metabolite inhibition
Ethanol: listed by MetaLinksDB; metabolite activation; score 688